Relations of Homo sapiens ZCCHC14 in Comparative Toxicogenomics Database, through Pathway Commons
Gene-to-gene relations here were derived automatically, often by joining two papers through a shared chemical. They need not mean that one gene acts on the other.

ZCCHC14 has its state changed by AQP7 [PMID 11972053, 32406909]; AQP9 [PMID 11972053, 19341753, 32406909]; AS3MT [PMID 28537708, 32406909]; CTSL [PMID 23968587, 32406909]; GSTO1 [PMID 16930657, 32406909]; PNP [PMID 12928150, 19248796, 32406909]; SLCO1B1 [PMID 16479312, 32406909].
ZCCHC14 is affected by 17beta-estradiol [PMID 17404688]; 2-methylcholine [PMID 21179406]; 4,4'-sulfonyldiphenol [PMID 31601247]; Arsenic [PMID 25304211]; CGP 52608 [PMID 28238834]; aflatoxin B1 [PMID 27153756]; all-trans-retinoic acid [PMID 23724009, 33167477]; arsenite(3-) [PMID 32406909]; benzene [PMID 19162166]; benzo[a]pyrene [PMID 26238291, 27901495]; benzo[a]pyrene diol epoxide I [PMID 19150397]; bisphenol A [PMID 31601247]; carbamazepine [PMID 25979313]; copper(II) sulfate [PMID 19549813]; cyclosporin A [PMID 25562108]; dicrotophos [PMID 28302478]; doxorubicin [PMID 29803840]; formaldehyde [PMID 20655997, 23649840]; hydrogen peroxide [PMID 21179406]; iron dichloride [PMID 35984750]; menadione [PMID 20044591]; nickel sulfate [PMID 22714537]; paracetamol [PMID 29067470, 33387578]; progesterone [PMID 17404688]; quercitrin [PMID 25193878].
ZCCHC14 is affected by silicon dioxide [PMID 25351596]; sodium arsenite [PMID 25879800]; trichostatin A [PMID 28542535]; urethane [PMID 28818685]; valproic acid [PMID 29154799, 37505509].
ZCCHC14 is in a complex with G3BP1; RORA.